Organism: Marinomonas sp. (strain MWYL1)

Member: 7-cyano-7-deazaguanine synthase, gene queC (Mmwyl1_2105), UniProt A6VX48, EC 6.3.4.20
  7-carboxy-7-carbaguanine + NH4(+) + 2 ATP => 7-cyano-7-carbaguanine + 2 AMP + 2 diphosphate + 2 H(+) [RHEA:27982]
  7-carboxy-7-carbaguanine + ATP + H(+) => 7-carboxyadenylyl-7-carbaguanine + diphosphate [RHEA:85175]
  7-carboxyadenylyl-7-carbaguanine + NH4(+) => 7-amido-7-carbaguanine + AMP + 2 H(+) [RHEA:85179]
  7-amido-7-carbaguanine + ATP => 7-iminomethyladenylyl-7-carbaguanine + diphosphate [RHEA:85183]
  7-iminomethyladenylyl-7-carbaguanine => 7-cyano-7-carbaguanine + AMP + H(+) [RHEA:85187]
  Cofactors: Zn(2+)
  Evidence for the pathway: by sequence model

Pathway: 7-cyano-7-deazaguanine biosynthesis (purine metabolism) in Marinomonas sp. (strain MWYL1).
